Mechanistic synergy between Y-90 radioembolization and immune checkpoint inhibition in hepatocellular carcinoma
Combination Immunotherapy and Yttrium-90 Radioembolization in Hepatocellular Carcinoma: Biological Rationale, Clinical Evidence, and Future Directions. Edward Wolfgang Lee, et al. Cancers (Basel). 2026 Jun;18(11). PMC13257287, F2

Mechanistic synergy between Y-90 radioembolization and immune checkpoint inhibition in hepatocellular carcinoma. Y-90 radioembolization induces tumor cell death and DNA damage, resulting in the release of tumor-associated antigens and neoantigens. This promotes dendritic cell activation, antigen presentation, and recruitment of tumor-infiltrating lymphocytes, accompanied by activation of the STING pathway and interferon signaling. Concurrent upregulation of PD-1/PD-L1 pathways may contribute to T-cell exhaustion. Immune checkpoint inhibitors restore cytotoxic T-cell function by blocking inhibitory signaling, thereby enhancing systemic antitumor immunity. Together, these processes may convert immunologically “cold” tumors into “hot” tumors, thereby improving local and systemic tumor control
